Targeted PI3K/Akt/mTOR Pathway inhibition using Monoclonal Antibody Therapy in BCSCs
The role of the mTOR pathway in breast cancer stem cells (BCSCs): mechanisms and therapeutic potentials. Chen Zhang, et al. Stem Cell Res Ther. 2025;16(NA). PMC11954216, F4

Targeted PI3K/Akt/mTOR Pathway inhibition using Monoclonal Antibody Therapy in BCSCs. This schematic illustrates the use of synthetic inhibitors and monoclonal antibodies to target the PI3K/Akt/mTOR signaling pathway in breast cancer stem cells. The HER2 receptor, overexpressed in HER2-positive breast cancers, activates PI3K/Akt signaling, leading to mTOR pathway activation, which promotes cell growth and proliferation. Trastuzumab, a monoclonal antibody targeting HER2, combined with RAD001 (an mTOR inhibitor) or everolimus, enhances apoptosis, reduces cell division, and decreases tumor size. Combining trastuzumab with PI3K inhibitors like BKM120 shows synergistic effects in reducing CSC growth, drug resistance, and proliferation. Additionally, dinutuximab, an antibody targeting GD2, disrupts CSC functions by inhibiting adhesion, migration, and mammosphere formation, further enhancing apoptosis. This figure highlights the potential therapeutic efficacy of monoclonal antibody combinations in inhibiting CSC-driven tumor growth and overcoming therapy resistance in aggressive breast cancers, including triple-negative and HER2-positive subtypes

Automatic matches of the figure's words to Homo sapiens gene names (unchecked): ERBB2, AKT1, AKT2, AKT3, MTOR, PIK3CA, PIK3CB, PIK3CD, PIK3CG, PIK3R3, PIK3R4, PIK3R5, PIK3R6, PIK3R1, PIK3R2
